CYC1 Scer Cytochrome c binds to cardiolipin
Organism: Saccharomyces cerevisiae S288C
Type: Gene Ontology causal activity model

Activities:
1. cardiolipin binding, enabled by CYC1 [PMID 30182710]

Gene products: CYC1